Ortholog: two-component system, OmpR family, phosphate regulon response regulator PhoB
KEGG ortholog K07657
Symbol: phoB

## Pathways
- Two-component system (map02020)

## Functional classification
- KEGG Orthology (KO) > Brite Hierarchies > Protein families: signaling and cellular processes > Two-component system
- Two-component system > OmpR family > PhoR-PhoB (phosphate starvation response)

## Genes in model organisms
- Escherichia coli K-12 MG1655: phoB
- Pseudomonas aeruginosa PAO1: phoB
- Synechocystis sp. PCC 6803: slr0081

## Cross-references
- COG: COG0745
- GO: 0000156

## References
- Creager-Allen RL et al. A link between dimerization and autophosphorylation of the response regulator PhoB. J Biol Chem 288:21755-69 (2013) PMID:23760278
- Hirani TA et al. Characterization of a two-component signal transduction system involved in the induction of alkaline phosphatase under phosphate-limiting conditions in Synechocystis sp. PCC 6803. Plant Mol Biol 45:133-44 (2001) PMID:11289505 [Synechocystis]
